UDP-N-acetyl-D-glucosamine biosynthesis II

Organism: Homo sapiens
Source: HumanCyc (Pathway Commons 12) UDPNACETYLGALSYN-PWY

Sugar and amino sugar residues are converted to sugar nucleotides prior to their incorporation into structural polysaccharides via UDP-sugar transferases. In this pathway, UDP-N-acetyl-D-glucosamine (UDP-GlcNAc) is the amino sugar nucleotide donor of N-acetyl-D-glucosamine (GlcNAc) residues for the biosynthesis of glycosylated proteins and cell surface structures. In this pathway, fructose-6-phosphate produced during glycolysis (see pathway glycolysis I) is transaminated and isomerized to glucosamine-6-phosphate, followed by acetylation to N-acetyl-D-glucosamine-6-phosphate, isomerization to N-acetyl-D-glucosamine-1-phosphate, and uridylation to UDP-GlcNAc. This cytosolic pathway is highly regulated. UDP-GlcNAc donates GlcNAc residues for the biosynthesis of several classes of compounds, including N-linked glycans (see pathway dolichyl-diphosphooligosaccharide biosynthesis), glycosylphosphatidylinositol (GPI)-anchored proteins, glycolipids, and chitin, a homopolymer of GlcNac (in (PMID 14555471)). UDP-GlcNAc can be converted to UDP-N-acetyl-D-galactosamine by UDP-N-acetyl-D-glucosamine 4-epimerase. N-acetyl-D-galactosamine is a component of several different kinds of cell surface structures and glycosylated proteins (see pathway UDP-N-acetyl-D-galactosamine biosynthesis I). A UDP-N-acetylglucosamine 2-epimerase (EC 5.1.3.14) produces UDP-N-acetyl-D-mannosamine for N-glycosylated mannoprotein biosynthesis. Reviewed in (PMID 16408321).
References, PMID: 16408321

Steps in order:

Step 1: D-fructose 6-phosphate + L-glutamine → D-glucosamine-6-phosphate + L-glutamate
Glutamine:fructose-6-phosphate amidotransferase catalyzes the first committed step in the cytoplasmic hexosamine biosynthetic pathway in eukaryotes. The enzyme is rate-limiting in this pathway (in (PMID 11842094)). The reaction is essentially irreversible and consists of two steps: transfer of the glutamine amide group to fructose-6-phosphate, and isomerization of fructose-6-phosphate to N-acetylglucosamine-6-phosphate. The enzyme is highly specific for L-glutamine and fructose-6-phosphate as substrates. Reviewed in (PMID 16408321). The human enzyme has been shown to be feedback-inhibited by both UDP-N-acetyl-D-glucosamine, and glucosamine-6-phosphate. The transition state analog 2-amino-2-deoxyaminoglucitol 6-phosphate was a potent inhibitor. Less potent inhibitors included UDP-N-acetyl-D-galactosamine, N-acetyl-glucosamine-6-phosphate, and nucleotide monophosphates (PMID 11842094).
Reaction: gln + D-fructose 6-phosphate => glt + D-glucosamine-6-phosphate
Takes place in: cytosol
Catalysed by: GFAT 2 (GFPT2) [cytoplasm] | GFAT 1 (GFPT1) [cytoplasm]; inhibited by GMP; inhibited by dTMP; inhibited by AMP; inhibited by CMP; inhibited by UDP-N-acetyl-D-galactosamine; inhibited by UDP-N-acetyl-alpha-D-glucosamine; inhibited by D-glucosamine-6-phosphate; inhibited by UMP; inhibited by N-acetyl-D-glucosamine-6-phosphate (EC 2.6.1.16)
References, PMID: 11842094
Next: step 2

Step 2: D-glucosamine-6-phosphate + acetyl-CoA → N-acetyl-D-glucosamine-6-phosphate + coenzyme A + H+
Reaction: D-glucosamine-6-phosphate + acetyl-CoA => coenzyme A + H+ + N-acetyl-D-glucosamine-6-phosphate
Takes place in: cytosol
Catalysed by: Glucosamine 6-phosphate N-acetyltransferase (GNPNAT1) | glucosamine-phosphate N-acetyltransferase 1 (HS11980-MONOMER) (EC 2.3.1.4)
Next: step 3

Step 3: N-acetyl-D-glucosamine-6-phosphate → N-acetyl-alpha-D-glucosamine 1-phosphate
Phosphoacetylglucosamine mutase catalyzes the interconversion of N-acetylglucosamine-6-phosphate and N-acetylglucosamine-1-phosphate. The recombinant human enzyme was expressed in Escherichia coli as a glutathione S-transferase fusion protein and purified. Kinetic parameters for N-acetylglucosamine-6-phosphate for wild-type and mutant forms of the fusion protein were determined. In this assay, the biosynthesis of the final product UDP-N-acetylglucosamine from N-acetylglucosamine-6-phosphate was determined in the presence of Saccharomyces cerevisiae UDP-N-acetylglucosamine pyrophosphorylase and UTP (PMID 11004509).
Reaction: N-acetyl-D-glucosamine-6-phosphate => N-acetyl-alpha-D-glucosamine 1-phosphate
Takes place in: cytosol
Catalysed by: PAGM (PGM3); activated by alpha-glucose-1,6-bisphosphate (EC 5.4.2.3)
References, PMID: 11004509
Next: step 4

Step 4: N-acetyl-alpha-D-glucosamine 1-phosphate + UTP + H+ → UDP-N-acetyl-alpha-D-glucosamine + diphosphate
UDP-N-acetylglucosamine pyrophosphorylase 1 (sperm associated antigen 2) (PMID 11125071)
Reaction: H+ + N-acetyl-alpha-D-glucosamine 1-phosphate + UTP => diphosphate + UDP-N-acetyl-alpha-D-glucosamine
Takes place in: cytosol
Catalysed by: unknown//unknown (BAB84969) | AGX (UAP1) (EC 2.7.7.23)
References, PMID: 8025165, 9603950

Participating genes (7): BAB84969, GFPT1, GFPT2, GNPNAT1, HS11980-MONOMER, PGM3, UAP1